Pathway: dTTP biosynthesis
Organism: Buchnera aphidicola subsp. Acyrthosiphon pisum (strain APS) (Acyrthosiphon pisum symbiotic bacterium)

Class: Pyrimidine metabolism

Member: Thymidylate synthase, gene thyA (BU440), UniProt P57515, EC 2.1.1.45
  dUMP + (6R)-5,10-methylene-5,6,7,8-tetrahydrofolate = 7,8-dihydrofolate + dTMP [RHEA:12104]
  Location: Cytoplasm
  Function: Catalyzes the reductive methylation of 2'-deoxyuridine-5'-monophosphate (dUMP) to 2'-deoxythymidine-5'-monophosphate (dTMP) while utilizing 5,10-methylenetetrahydrofolate (mTHF) as the methyl donor and reductant in the reaction, yielding dihydrofolate (DHF) as a by-product. This enzymatic reaction provides an intracellular de novo source of dTMP, an essential precursor for DNA biosynthesis.
  Evidence for the pathway: by sequence model
